MNXR100273: Glucan hydrolysis by beta-1,4- and beta-1,3 glucosidase

Reaction: 180 Beta-1,3/1,4-glucan (Barley, n=4, Glc beta1->3,4 Glc) + 130 Beta-1,3/1,4-glucan (Barley, n=6, Glc beta1->3,4 Glc) = Beta-1,3/1,4-glucan (Barley, n=1500, Glc beta1->3,4 Glc) + 309 H2O
Not balanced or not checked.
Compounds:
- Beta-1,3/1,4-glucan (Barley, n=4, Glc beta1->3,4 Glc) (MNXM146529; biggM:glucan4)
- Beta-1,3/1,4-glucan (Barley, n=6, Glc beta1->3,4 Glc) (MNXM146530; biggM:glucan6)
- Beta-1,3/1,4-glucan (Barley, n=1500, Glc beta1->3,4 Glc) (MNXM147049; biggM:glucan1500)
- H2O (WATER; mnx:WATER), H2O, charge 0, SMILES [H]O[H]

The same reaction in each source database:
- BiGG GLS3e (Glucan hydrolysis by beta-1,4- and beta-1,3 glucosidase): 180 Beta-1,3/1,4-glucan (Barley, n=4, Glc beta1->3,4 Glc) + 130 Beta-1,3/1,4-glucan (Barley, n=6, Glc beta1->3,4 Glc) = 309 H2O H2O + Beta-1,3/1,4-glucan (Barley, n=1500, Glc beta1->3,4 Glc)
